MNXR146348: ribonucleoside-triphosphate reductase (thioredoxin)

Reaction: CTP + Glutaredoxin (reduced) = dCTP + Glutaredoxin (oxidized) + H2O
Mass and charge balanced.
Compounds:
- CTP (MNXM1103718; chebi:37563), C9H12N3O14P3, charge -4, SMILES NC1=NC(=O)N([C@@H]2O[C@H](COP(=O)([O-])OP(=O)([O-])OP(=O)([O-])[O-])[C@@H](O)[C@H]2O)C=C1
- Glutaredoxin (reduced) (MNXM741333; biggM:grxrd), C6H9NO2S2*2, charge 0, SMILES [*]C(=O)C(CS)NC(=O)C([*])CS
- dCTP (MNXM360; chebi:61481), C9H12N3O13P3, charge -4, SMILES NC1=NC(=O)N([C@H]2C[C@H](O)[C@@H](COP(=O)([O-])OP(=O)([O-])OP(=O)([O-])[O-])O2)C=C1
- Glutaredoxin (oxidized) (MNXM729075; biggM:grxox), C6H7NO2S2*2, charge 0, SMILES [*]C(=O)C1CSSCC([*])C(=O)N1
- H2O (WATER; mnx:WATER), H2O, charge 0, SMILES [H]O[H]
EC numbers: 1.17.4.2 (ribonucleoside-triphosphate reductase (thioredoxin))

The same reaction in each source database:
- SABIO-RK 491: H2O + Oxidized thioredoxin + dCTP = CTP + Reduced thioredoxin
